Glycerophospholipid metabolism in Pseudomonas fluorescens (strain Pf0-1)

Class: Membrane lipid metabolism

Member: Glycerol-3-phosphate dehydrogenase [NAD(P)+], gene gpsA (Pfl01_4208), UniProt Q3K8F9, EC 1.1.1.94
  dihydroxyacetone phosphate + NADH + H(+) => sn-glycerol 3-phosphate + NAD(+) [RHEA:11092]
  dihydroxyacetone phosphate + NADPH + H(+) => sn-glycerol 3-phosphate + NADP(+) [RHEA:11096]
  Location: Cytoplasm
  Evidence for the pathway: by sequence model
